MNXR97123: Diacylglycerol phosphate kinase (homo sapiens, C18:1,C18:1)

Reaction: Diacylglycerol (homo sapiens, C18:1, C18:1) + ATP = Phosphatidic acid (homo sapiens, C18:1, C18:1) + ADP
Not balanced or not checked.
Compounds:
- Diacylglycerol (homo sapiens, C18:1, C18:1) (MNXM145896; biggM:dag_hs_18_1_18_1)
- ATP (MNXM3; chebi:30616), C10H12N5O13P3, charge -4, SMILES NC1=NC=NC2=C1N=CN2[C@@H]1O[C@H](COP(=O)([O-])OP(=O)([O-])OP(=O)([O-])[O-])[C@@H](O)[C@H]1O
- Phosphatidic acid (homo sapiens, C18:1, C18:1) (MNXM146431; biggM:pa_hs_18_1_18_1)
- ADP (MNXM40333; chebi:456216), C10H12N5O10P2, charge -3, SMILES NC1=NC=NC2=C1N=CN2[C@@H]1O[C@H](COP(=O)([O-])OP(=O)([O-])[O-])[C@@H](O)[C@H]1O

The same reaction in each source database:
- BiGG DAGK_hs_18_1_18_1 (Diacylglycerol phosphate kinase (homo sapiens, C18:1,C18:1)): ATP C10H12N5O13P3 + Diacylglycerol (homo sapiens, C18:1, C18:1) = ADP C10H12N5O10P2 + H+ + Phosphatidic acid (homo sapiens, C18:1, C18:1)
